# ArgR regulon

Organism: Lactobacillus sakei subsp. sakei 23K
Source: RegPrecise 3
Regulator type: Transcription factor
Regulation mode: repressor, activator
Size: 2 genes in 1 operons
Method: comparative genomics reconstruction; positions are relative to the first gene's start codon

Regulated operons:
- artPQ-artM. Site: ATTGCATAAATATTTATA at -55 (score 4.5). Genes: artPQ (LSA1057): Arginine ABC transporter, substrate-binding and permease protein; artM (LSA1056): Arginine ABC transporter, ATP-binding protein.

Biological process: Arginine degradation; Arginine biosynthesis
Effector: Arginine
Regulator family: ArgR
Regulator locus tag: LSA0681, LSA0615
Regulog: ArgR - Lactobacillaceae
